HEBP2 (Homo sapiens): relations recorded in Comparative Toxicogenomics Database

HEBP2 is affected by 1-chloro-2,4-dinitrobenzene; 17beta-hydroxy-5alpha-androstan-3-one [PMID 29581250]; Bisphenol B [PMID 34186270]; Lactic Acid [PMID 30851411]; acrylamide [PMID 32763439]; all-trans-retinoic acid [PMID 16788091, 23724009]; bisphenol A [PMID 37567409]; bisphenol F [PMID 34186270]; caffeine [PMID 35688186]; chloropicrin [PMID 26352163]; cobalt dichloride [PMID 19320972]; copper(II) sulfate [PMID 19549813]; cyclosporin A [PMID 25562108]; disodium selenite [PMID 18175754]; isoflavones [PMID 17374662]; ivermectin [PMID 32959892]; paracetamol [PMID 25704631]; potassium chromate [PMID 22714537]; potassium dichromate [PMID 23718831]; quercetin [PMID 17292933]; testosterone [PMID 33359661]; triclosan [PMID 30510588]; valproic acid [PMID 19101580].